Ligand: Il4
Organism: Mus musculus
Protein name: Interleukin-4

Receptors in cell-cell communication lists:
1. Il13ra1 (Interleukin-13 receptor subunit alpha-1): listed by Baccin 2020, Cain 2020, CellTalkDB, ConnectomeDB2025, Ding 2016, NicheNet v1, OmniPath ligrecextra, Skelly 2018, Yuzwa 2016; inferred from the human pair; stimulation; Interleukin; secreted ligand; curators' verdict: not expressed; PMID 18243101, 23103943, 12704343, 10641437, 18480254
2. Il2rg (Cytokine receptor common subunit gamma): listed by Baccin 2020, Cain 2020, CellTalkDB, ConnectomeDB2025, Ding 2016, NicheNet v1, OmniPath ligrecextra, Yuzwa 2016; inferred from the human pair; stimulation; Interleukin; secreted ligand; curators' verdict: not expressed; PMID 18243101, 8266078, 7918378, 23103943, 17145710, 11418623, 11815609, 9799097, 31387945
3. Il4ra: listed by Baccin 2020, CellChatDB v2, CellTalkDB, ConnectomeDB2025, Ding 2016, NicheNet v1, Skelly 2018, Yuzwa 2016; IL4 signalling; secreted signaling; KEGG: mmu04060; inferred from the human pair; Interleukin; secreted ligand; curators' verdict: not expressed; PMID 18243101, 11786020, 7918378
4. Il13ra2 (Interleukin-13 receptor subunit alpha-2): listed by Baccin 2020, Cain 2020, CellTalkDB, ConnectomeDB2025, NicheNet v1, OmniPath ligrecextra, Skelly 2018; inferred from the human pair; predicted; Interleukin; secreted ligand; curators' verdict: not expressed; PMID 9130652
5. Cd53 (Leukocyte surface antigen CD53): listed by Baccin 2020, Cain 2020, LIANA mouse consensus, OmniPath ligrecextra, Skelly 2018; Interleukin; secreted ligand; curators' verdict: not expressed; PMID 7963560
6. Il13+Il13ra1+Il4ra: listed by LIANA mouse consensus
7. Il13ra1+Il4ra: listed by LIANA mouse consensus
8. Il13ra2+Il4ra: listed by LIANA mouse consensus
9. Il21r (Interleukin-21 receptor): listed by LIANA mouse consensus
10. Il2ra (Interleukin-2 receptor subunit alpha): listed by CellTalkDB; PMID 16293754
11. Il2rb (Interleukin-2 receptor subunit beta): listed by ConnectomeDB2025; PMID 11035066
12. Il2rg+Il4ra: listed by LIANA mouse consensus
13. Il4r (Interleukin-4 receptor subunit alpha): listed by OmniPath ligrecextra; stimulation; PMID 2278997, 7918378, 8639787, 18243101, 11786020, 10219247, 17145710, 10850446, 17312100, 9874253, 7721786, 2307934, 8266078, 21889455, 23597562, 12704343, 11815609, 31387945, 23331499, 18852293
14. Il4ra+Il13ra1: listed by CellChatDB v2; IL4 signalling; secreted signaling; KEGG: mmu04060
15. Il4ra+Il13ra2: listed by CellChatDB v2; IL4 signalling; secreted signaling; KEGG: mmu04060
16. Il4ra+Il2rg: listed by CellChatDB v2; IL2 signalling; secreted signaling; KEGG: mmu04060
17. Tlr2 (Toll-like receptor 2): listed by CellTalkDB; PMID 12600829, 12692544